Pathway: N-acetylneuraminate degradation
Organism: Cutibacterium acnes (strain DSM 16379 / KPA171202) (Propionibacterium acnes)

Class: Amino-sugar metabolism

Sub-pathway: D-fructose 6-phosphate from N-acetylneuraminate
Step 3 of 5: N-acetylmannosamine-6-phosphate 2-epimerase, gene nanE (PPA1997), UniProt Q6A6A0, EC 5.1.3.9
  an N-acyl-D-mannosamine 6-phosphate => an N-acyl-D-glucosamine 6-phosphate [RHEA:23932]
  aldehydo-N-acetyl-D-mannosamine 6-phosphate => N-acetyl-D-glucosamine 6-phosphate [RHEA:25257]
  Function: Epimerase involved in the degradation of sialic acid. Converts N-acetylmannosamine-6-phosphate (ManNAc-6-P) to N-acetylglucosamine-6-phosphate (GlcNAc-6-P).
  Evidence for the pathway: by sequence model
Step 5 of 5: Glucosamine-6-phosphate deaminase, gene nagB (PPA0476), UniProt Q6AAI8, EC 3.5.99.6
  alpha-D-glucosamine 6-phosphate + H2O = beta-D-fructose 6-phosphate + NH4(+) [RHEA:12172]
  Function: Catalyzes the reversible isomerization-deamination of glucosamine 6-phosphate (GlcN6P) to form fructose 6-phosphate (Fru6P) and ammonium ion.
  Evidence for the pathway: by sequence model
